AT5G14450, GDSL esterase/lipase (Arabidopsis thaliana)

Lipid-related gene in the LIPID MAPS Proteome Database (LMP010321). Gene ID 831296. UniProt Q9LY84.

Synonyms: F18O22.240; F18O22_240
Alternate names: GDSL esterase/lipase
EC Number: 3.1.1.-
Similarity: Belongs to the 'GDSL' lipolytic enzyme family. {ECO:0000305}.
Subcellular Location: Secreted {ECO:0000305}.
GO function: hydrolase activity, acting on ester bonds (IEA)
GO process: lipid catabolic process (IEA)
GO component: extracellular region (IEA); plant-type cell wall (IDA); plasmodesma (IDA)
Domains: Lipase, GDSL